Igdcc4 (MGI:MGI:1858497)
GO-CAM causal activity model. Organism: Mus musculus.

Annotated activities:
- Igdcc4 has no recorded molecular function [GO_REF:0000015]
Other statements:
- Igdcc4 (located in plasma membrane) [PMID 10708514]